Organism: Shewanella putrefaciens (strain CN-32 / ATCC BAA-453)

Sub-pathway: S-methyl-5-thio-alpha-D-ribose 1-phosphate from S-methyl-5'-thioadenosine (hydrolase route)
Step 1 of 2: 5'-methylthioadenosine/S-adenosylhomocysteine nucleosidase, gene mtnN (Sputcn32_1134), UniProt A4Y4H9, EC 3.2.2.9
  S-adenosyl-L-homocysteine + H2O = S-(5-deoxy-D-ribos-5-yl)-L-homocysteine + adenine [RHEA:17805]
  S-methyl-5'-thioadenosine + H2O = 5-(methylsulfanyl)-D-ribose + adenine [RHEA:13617]
  5'-deoxyadenosine + H2O => 5-deoxy-D-ribose + adenine [RHEA:29859]
  Evidence for the pathway: by sequence model

Sub-pathway: L-methionine from S-methyl-5-thio-alpha-D-ribose 1-phosphate
Step 3 of 6: Enolase-phosphatase E1, gene mtnC (Sputcn32_0069), UniProt A4Y1H2, EC 3.1.3.77
  5-methylsulfanyl-2,3-dioxopentyl phosphate + H2O = 1,2-dihydroxy-5-(methylsulfanyl)pent-1-en-3-one + phosphate [RHEA:21700]
  Cofactors: Mg(2+)
  Function: Bifunctional enzyme that catalyzes the enolization of 2,3-diketo-5-methylthiopentyl-1-phosphate (DK-MTP-1-P) into the intermediate 2-hydroxy-3-keto-5-methylthiopentenyl-1-phosphate (HK-MTPenyl-1-P), which is then dephosphorylated to form the acireductone 1,2-dihydroxy-3-keto-5-methylthiopentene (DHK-MTPene).
  Evidence for the pathway: by sequence model
Step 4 of 6: Enolase-phosphatase E1, gene mtnC (Sputcn32_0069), UniProt A4Y1H2, EC 3.1.3.77
  5-methylsulfanyl-2,3-dioxopentyl phosphate + H2O = 1,2-dihydroxy-5-(methylsulfanyl)pent-1-en-3-one + phosphate [RHEA:21700]
  Cofactors: Mg(2+)
  Function: Bifunctional enzyme that catalyzes the enolization of 2,3-diketo-5-methylthiopentyl-1-phosphate (DK-MTP-1-P) into the intermediate 2-hydroxy-3-keto-5-methylthiopentenyl-1-phosphate (HK-MTPenyl-1-P), which is then dephosphorylated to form the acireductone 1,2-dihydroxy-3-keto-5-methylthiopentene (DHK-MTPene).
  Evidence for the pathway: by sequence model

Pathway: L-methionine biosynthesis via salvage pathway (amino-acid biosynthesis) in Shewanella putrefaciens (strain CN-32 / ATCC BAA-453).
